Transport in Shigella flexneri 2002017
Subsystem of iSFxv_1172, a genome-scale metabolic model of Shigella flexneri 2002017. It holds 15 reactions and 14 genes.

reaction | equation | compartment | EC | gene rule | PMID
1-deoxy-d-xyluose transport | 1-deoxy-D-xylulose [extracellular space] ⇌ 1-deoxy-D-xylulose [periplasm] | several | - | phoE [SFxv_0306] or ompN [SFxv_2039] or ompC [SFxv_2535] | -
Chitobiose transport via PTS | Chitobiose [periplasm] + Phosphoenolpyruvate [cytosol] → Chitobiose-6-phosphate [cytosol] + Pyruvate [cytosol] | several | - | chbA [SFxv_1680] and chbB [SFxv_1678] and chbC [SFxv_1679] and ptsH [SFxv_2719] and ptsI [SFxv_2720] | - Closed in the default model.
Nicotinamide riboside transport | N Ribosylnicotinamide [periplasm] → N Ribosylnicotinamide [cytosol] | several | - | pnuC [SFxv_0609] | -
Octadecanoate transport via proton symport | H+ [periplasm] + Octadecanoate (n-C18:0) [periplasm] → H+ [cytosol] + Octadecanoate (n-C18:0) [cytosol] | several | - | vacJ [SFxv_2669] | -
L-gulonate transport | L-gulonate [extracellular space] ⇌ L-gulonate [periplasm] | several | - | phoE [SFxv_0306] or ompN [SFxv_2039] or ompC [SFxv_2535] | -
Tetradecanoate transport via proton symport | H+ [periplasm] + Tetradecanoate (n-C14:0) [periplasm] → H+ [cytosol] + Tetradecanoate (n-C14:0) [cytosol] | several | - | yfdC [SFxv_2670] | -
Dodecanoate transport via proton symport | Dodecanoate (n-C12:0) [periplasm] + H+ [periplasm] → Dodecanoate (n-C12:0) [cytosol] + H+ [cytosol] | several | - | yfdC [SFxv_2670] | -
Octadecenoate transport via proton symport | H+ [periplasm] + Octadecenoate (n-C18:1) [periplasm] → H+ [cytosol] + Octadecenoate (n-C18:1) [cytosol] | several | - | vacJ [SFxv_2669] | -
Glycine betaine transport via proton symport (periplasm) | Glycine betaine [periplasm] + H+ [periplasm] ⇌ Glycine betaine [cytosol] + H+ [cytosol] | several | - | proP [SFxv_4486] | -
Myo-inositol transport | H+ [periplasm] + Myo-Inositol [periplasm] → H+ [cytosol] + Myo-Inositol [cytosol] | several | - | - | -
Inositol transport in via proton symport | H+ [extracellular space] + Myo-Inositol [extracellular space] ⇌ H+ [cytosol] + Myo-Inositol [cytosol] | several | - | - | -
Hexadecanoate transport via proton symport | H+ [periplasm] + Hexadecanoate (n-C16:0) [periplasm] → H+ [cytosol] + Hexadecanoate (n-C16:0) [cytosol] | several | - | fadL [SFxv_2667] | -
Tricarballylate transport into periplasm | Tricarballylate [extracellular space] → Tricarballylate [periplasm] | several | - | - | -
L-leucine transport in via sodium symport | L-Leucine [periplasm] + Sodium [periplasm] ⇌ L-Leucine [cytosol] + Sodium [cytosol] | several | - | brnQ [SFxv_0378] | -
4-hydroxy-L-threonine transport | 4-Hydroxy-L-threonine [extracellular space] ⇌ 4-Hydroxy-L-threonine [periplasm] | several | - | phoE [SFxv_0306] or ompN [SFxv_2039] or ompC [SFxv_2535] | -